SBML model, repository egonw/lipidmaps-wp-curation: WP4190
Converted automatically from a diagram. The converter did not recognize some arrows, so a reaction below may stand for an inhibition or another kind of link.

Publication: PMID 23583456, PMID 28910500

The mevalonate arm of the cholesterol biosynthesis pathway within different cellular regions.
View more details on which drugs are related to these reactions at [https://www.wikipathways.org/index.php/Pathway:WP4189 WP4189]. View the broader scope of cholesterol metabolism at [https://www.wikipathways.org/index.php/Pathway:WP430 WP430]. he mevalonate arm of the cholesterol biosynthesis pathway for different cellular regions.
[-:-] This database type is not implemented yet: InChIKey; resource: RGCJQGNQJYHPPZ-FMMSQWOCSA-I [-:-] This database type is not implemented yet: InChIKey; resource: CWCYSIIDJAVQSK-ZCFIWIBFSA-M [-:-] Unknown gpml interaction type: mim-translocation [-:-] Unknown gpml interaction type: mim-translocation [-:-] Unknown gpml interaction type: mim-translocation [LINE:idcb754a6f] Invalid interaction type. [LINE:d3c8b] Invalid interaction type. [LINE:c24ca] Invalid interaction type. [LINE:id591e2a10] Invalid interaction type. [-:-] Miriam data (PUBMED: 23898905) for idf9c676ff already exists. Ignoring... [Complex:e50d1] Empty element is invalid

Compartments: Pathway (size 1); Endoplasmic  reticulum (size 1); Stimulation (size 1); Metabolite (size 1); Transport (size 1); Protein (size 1); Peroxisome (size 1); Mitochondria (size 1); Legend (size 1); comp_9 (size 1); Cytosol (size 1); Catalysis (size 1); Conversion (size 1); default (size 1)

Species
- ACAT1: symbol species_0; in comp_9; initial 0; UniProt P24752 ACAT1
- 3-hydroxy-3-methylglutaryl-CoA: symbol species_1; in comp_9; initial 0; CHEBI:43074. Annotated with (3S) ID
- presqualene-PP: symbol species_2; in comp_9; initial 0; CHEBI:57310
- HMGCL: symbol species_3; in comp_9; initial 0; UniProt P35914 HMGCL
- Mitochondrial 
beta-oxidation of 
fatty acids: symbol species_4; in comp_9; initial 0
- IDI1: symbol species_5; in comp_9; initial 0; UniProt Q13907 IDI1. TESTCASE: Protein 1 of two individual proteins carrying out the same conversion; same Rhea, diff. kinetic values.
- NAD(P)+ [comp_9]: symbol species_6; initial 0; CHEBI:58349
- NAD+: symbol species_7; in comp_9; initial 0; CHEBI:57540
- HMGCS1 [default]: symbol species_8; initial 0; UniProt Q01581 HMGCS1
- Acetyl-CoA [comp_9]: symbol species_9; initial 0; CHEBI:57288
- NAD(P)H [comp_9]: symbol species_10; initial 0; CHEBI:16474
- acetoacetyl-CoA [comp_9]: symbol species_11; initial 0. TESTCASE: Annotated with ID missing charge; according to Rhea should be CHEBI:57286
- HMGCR: symbol species_12; in comp_9; initial 0; UniProt P04035 HMGCR. Note: 1.1.1.88 is EC class relevant for bacteria, with corresponding Rhea:14833. This Protein has been annotated with the mammalian EC class 1.1.1.34, corresponding Rhea:15989.
- mevalonate-PP: symbol species_13; in comp_9; initial 0; CHEBI:57557
- mevalonate-P: symbol species_14; in comp_9; initial 0; CHEBI:58146
- acetoacetyl-CoA [default]: symbol species_15; initial 0; CHEBI:57286
- mevalonate: symbol species_16; in comp_9; initial 0; CHEBI:36464. Annotated with (R)-mevalonate ID
- dimethylallyl-PP: symbol species_17; in comp_9; initial 0; CHEBI:57623
- acetoacetyl-CoA [comp_9]: symbol species_18; initial 0; CHEBI:57286
- geranylgeranyl-PP: symbol species_19; in comp_9; initial 0; CHEBI:58756
- ACAT2: symbol species_20; in default; initial 0; UniProt Q9BWD1 ACAT2
- Acetyl-CoA [default]: symbol species_21; initial 0; CHEBI:57288
- mevaldyl: symbol species_22; in comp_9; initial 0. Annotated through ChemSpider API [https://www.chemspider.com/InChI.asmx], starting from SMILES: C[C@@](O)(CC=O)CC([O-])=O ; converted to InCHI and then to InCHIKey "aldehyde intermediate, which has never been detected experimentally" [PMID:23898905]
- H+: symbol species_23; in comp_9; initial 0; CHEBI:15378
- HS-CoA: symbol species_24; in comp_9; initial 0; CHEBI:57287. Added due to information present in Rhea
- isopenthyl-PP: symbol species_25; in comp_9; initial 0; CHEBI:128769
- GGPS1: symbol species_26; in comp_9; initial 0; UniProt O95749 GGPS1
- acetoacetate: symbol species_27; in comp_9; initial 0; CHEBI:13705
- MVK: symbol species_28; in comp_9; initial 0; UniProt Q03426 MVK
- squalene: symbol species_29; in comp_9; initial 0. TESTCASE: correct mapping from Wikidata to ChEBI-ID (based on Rhea)
- IDI2: symbol species_30; in comp_9; initial 0; UniProt Q9BXS1 IDI2. TESTCASE: Protein 2 of two individual proteins carrying out the same conversion; same Rhea, diff. kinetic values.
- NADH: symbol species_31; in comp_9; initial 0; CHEBI:57945
- FDFT1: symbol species_32; in comp_9; initial 0; UniProt P37268 FDFT1
- HMGCS1 [comp_9]: symbol species_33; initial 0; UniProt Q01581 HMGCS1
- famesyl-PP: symbol species_34; in comp_9; initial 0; CHEBI:175763
- FDPS: symbol species_35; in comp_9; initial 0; UniProt P14324 FDPS
- mevaldyl-CoA: symbol species_36; in comp_9; initial 0. Annotated through ChemSpider API [https://www.chemspider.com/InChI.asmx], starting from SMILES: C[C@](O)(CC([O-])=O)CC(O)SCCNC(=O)CCNC(=O)[C@H](O)C(C)(C)COP([O-])(=O)OP([O-])(=O)OC[C@H]1O[C@H]([C@H](O)[C@@H]1OP([O-])([O-])=O)n1cnc2c(N)ncnc12 ; converted to InCHI and then to InCHIKey "hemithioacetal, most likely the prominent reaction intermediate" [PMID:23898905]
- geranyl-PP: symbol species_37; in comp_9; initial 0; CHEBI:58057
- PMVK: symbol species_38; in comp_9; initial 0; UniProt Q15126 PMVK
- NAD(P)H [comp_9]: symbol species_39; initial 0; CHEBI:57783
- protein prenylation: symbol species_40; in comp_9; initial 0
- cholesterol 
synthesis: symbol species_41; in comp_9; initial 0
- NAD(P)+ [comp_9]: symbol species_42; initial 0; CHEBI:18009
- MVD: symbol species_43; in comp_9; initial 0; UniProt P53602 MVD. EC 4.1.1.33

Reactions
1. id89b291b5 (biochemical reaction): acetoacetyl-CoA [comp_9] (species_18) => 3-hydroxy-3-methylglutaryl-CoA
   rhea 10189
2. id399bd725 (biochemical reaction): Acetyl-CoA [default] => 3-hydroxy-3-methylglutaryl-CoA
   catalyst: HMGCS1 [default]
3. id84fcabc8 (biochemical reaction): isopenthyl-PP => geranyl-PP
   catalysts: GGPS1, FDPS
   rhea 22409
   TESTCASE: Substrate 1 out of two, which is needed for conversion, directly connected to product.
4. b8b6d (biochemical reaction): mevaldyl-CoA => mevaldyl + HS-CoA + H+
   catalyst: HMGCR
   PMID 23898905
5. c24ca: mevalonate <=> mevalonate
6. ca836 (biochemical reaction): famesyl-PP => protein prenylation
7. idcc5fc71f (biochemical reaction): geranyl-PP + isopenthyl-PP => famesyl-PP
   catalysts: FDPS, GGPS1
   rhea 19362
   TESTCASE: Substrate 1 out of two, which is needed for conversion, connected directly to product, includes anchor to connect substrate 2-> product.
8. id28e0714e (biochemical reaction): dimethylallyl-PP => geranyl-PP
   catalysts: FDPS, GGPS1
   rhea 22409
   TESTCASE: Substrate 2 out of two, which is needed for conversion, directly connected to product.
9. id751bfde7 (biochemical reaction): 3-hydroxy-3-methylglutaryl-CoA + NAD(P)H [comp_9] (species_10) => mevaldyl-CoA + NAD(P)+ [comp_9] (species_42)
   catalyst: HMGCR
   PMID 23898905, PMID 28910500
10. idcb754a6f: famesyl-PP <=> famesyl-PP
11. fcffd (biochemical reaction): mevalonate => mevaldyl + H+
   PMID 23898905
12. d3c8b: Acetyl-CoA [comp_9] <=> Acetyl-CoA [default]
13. d1a79 (biochemical reaction): mevaldyl => mevaldyl-CoA
   PMID 23898905
14. idb30ee13d (biochemical reaction): squalene => cholesterol 
synthesis
15. id3ffb3bdb (biochemical reaction): Acetyl-CoA [comp_9] => 3-hydroxy-3-methylglutaryl-CoA
   rhea 10190
   TESTCASE: Annotated with Rhea ID in opposite direction; should be RHEA:10189
16. idb17a03b4 (biochemical reaction): Acetyl-CoA [comp_9] => acetoacetyl-CoA [comp_9] (species_18)
   catalyst: ACAT1
   rhea 21037
17. id5b657570 (biochemical reaction): presqualene-PP + NAD(P)H [comp_9] (species_39) => squalene + NAD(P)+ [comp_9] (species_6)
   catalyst: FDFT1
   rhea 22233
18. dba95 (biochemical reaction): presqualene-PP + NADH => squalene + NAD+
   catalyst: FDFT1
19. idf9c676ff (biochemical reaction): acetoacetyl-CoA [comp_9] (species_11) + Acetyl-CoA [comp_9] => 3-hydroxy-3-methylglutaryl-CoA
   catalyst: HMGCS1 [comp_9]
   rhea 10189, PMID 23898905
20. id33cbd290 (biochemical reaction): Acetyl-CoA [comp_9] => acetoacetyl-CoA [comp_9] (species_11) + HS-CoA
   catalyst: ACAT1
   rhea 21037, PMID 23898905
21. bfee7 (biochemical reaction): mevaldyl-CoA => 3-hydroxy-3-methylglutaryl-CoA + H+
   PMID 23898905, PMID 28910500
22. idc573adf0 (biochemical reaction): Acetyl-CoA [comp_9] => Mitochondrial 
beta-oxidation of 
fatty acids
23. id1f37771b (biochemical reaction): acetoacetyl-CoA [default] => 3-hydroxy-3-methylglutaryl-CoA
   catalyst: HMGCS1 [default]
24. id63ad2963 (biochemical reaction): famesyl-PP + isopenthyl-PP => geranylgeranyl-PP
   catalyst: GGPS1
   rhea 17654
25. idf0db6c0a (biochemical reaction): mevalonate-PP => isopenthyl-PP
   catalyst: MVD
   rhea 23733, PMID 23898905
26. id5925e1c (biochemical reaction): Acetyl-CoA [comp_9] => Mitochondrial 
beta-oxidation of 
fatty acids
27. idf2adae01 (biochemical reaction): 3-hydroxy-3-methylglutaryl-CoA => Acetyl-CoA [comp_9] + acetoacetate
   catalyst: HMGCL
   rhea 24405
28. id9678638b (biochemical reaction): mevalonate-P => mevalonate-PP
   catalyst: PMVK
   rhea 16342, PMID 23898905
29. id9bf97ba3 (biochemical reaction): famesyl-PP => presqualene-PP
   catalyst: FDFT1
   rhea 22673
30. id27d2726c (biochemical reaction): 3-hydroxy-3-methylglutaryl-CoA => mevalonate
   catalyst: HMGCR
   rhea 15991, PMID 23898905
31. id8f3f314e (biochemical reaction): mevalonate => mevalonate-P
   catalyst: MVK
   rhea 17066, PMID 23898905
32. id591e2a10: GGPS1 <=> GGPS1
33. id4cb00282 (biochemical reaction): 3-hydroxy-3-methylglutaryl-CoA => Acetyl-CoA [comp_9] + acetoacetate
   catalyst: HMGCL
   rhea 24405
34. ide2bf76f9 (biochemical reaction): Acetyl-CoA [default] => acetoacetyl-CoA [default]
   catalyst: ACAT2
   rhea 21037
   TESTCASE: side metabolite not connected to conversion interaction (compared to ACAT1 interaction)
35. idc4eed353 (biochemical reaction): mevaldyl + NAD(P)H [comp_9] (species_10) => mevalonate + NAD(P)+ [comp_9] (species_42)
   catalyst: HMGCR
   PMID 23898905
36. b85ea (biochemical reaction): mevaldyl-CoA => mevalonate
   catalyst: HMGCR
   PMID 28910500
37. id20d894e2 (biochemical reaction): geranylgeranyl-PP => protein prenylation
38. id1a382e3 (biochemical reaction): isopenthyl-PP => dimethylallyl-PP
   catalysts: IDI1, IDI2
   rhea 23285